Aggressive behavior enabled by lrrtm4l1 Drer
Organism: Danio rerio
Type: Gene Ontology causal activity model

Activities:
1. activity of lrrtm4l1 [mutant phenotype: PMID 40183503]
   is causally upstream of or within behavioral fear response [mutant phenotype: PMID 40183503]

2. activity of lrrtm4l1 [mutant phenotype: PMID 40183503]
   is causally upstream of or within aggressive behavior [mutant phenotype: PMID 40183503]

Gene products: lrrtm4l1